# Stat5a, signal transducer and activator of transcription 5A (Mus musculus)

Lipid-related gene in the LIPID MAPS Proteome Database (LMP000558). Gene ID 20850. UniProt Q9JIA0, Q3UZ79.

Synonyms: AA959963; STAT5
Map Location: 11 D 11 63.77 cM
Similarity: Belongs to the transcription factor STAT family.
Similarity: Contains 1 SH2 domain.
Subcellular Location: Cytoplasm .
Subcellular Location: Nucleus .
GO function: calcium ion binding (IEA); DNA binding (IDA); RNA polymerase II core promoter sequence-specific DNA binding (IDA); sequence-specific DNA binding transcription factor activity (IEA); signal transducer activity (IGI)
GO process: cellular response to granulocyte macrophage colony-stimulating factor stimulus (IDA); cytokine-mediated signaling pathway (IDA); development of secondary female sexual characteristics (IMP); development of secondary male sexual characteristics (IMP); epithelial cell differentiation involved in prostate gland development (IMP); female pregnancy (IGI); JAK-STAT cascade (IDA); lactation (IMP); lipid storage (IGI); luteinization (IGI); mammary gland development (IMP); mammary gland epithelium development (IMP); natural killer cell differentiation (IGI); negative regulation of apoptotic process (IGI); negative regulation of erythrocyte differentiation (IGI); negative regulation of mast cell apoptotic process (IMP); peptidyl-tyrosine phosphorylation (IDA); Peyer's patch development (IGI); positive regulation of activated T cell proliferation (IDA); positive regulation of B cell differentiation (IGI); positive regulation of cell proliferation (IDA); positive regulation of gamma-delta T cell differentiation (IGI); positive regulation of inflammatory response (IGI); positive regulation of interleukin-2 biosynthetic process (IGI); positive regulation of lymphocyte differentiation (IGI); positive regulation of mast cell differentiation (IMP); positive regulation of mast cell proliferation (IMP); positive regulation of mitotic cell cycle (IGI); positive regulation of multicellular organism growth (IGI); positive regulation of natural killer cell differentiation (IMP); positive regulation of natural killer cell mediated cytotoxicity (IMP); positive regulation of transcription from RNA polymerase II promoter (IDA); prostate gland epithelium morphogenesis (IMP); regulation of cell adhesion (IMP); regulation of epithelial cell differentiation (IMP); regulation of steroid metabolic process (IGI); regulation of transcription from RNA polymerase II promoter (IDA); response to peptide hormone (IDA); T cell differentiation in thymus (IGI); T cell homeostasis (IGI); transcription, DNA-templated (IEA)
GO component: cytoplasm (IDA); nucleus (IEA)
Domains: EF-hand domain pair; SH2 domain; STAT transcription factor, DNA-binding; STAT transcription factor, DNA-binding, subdomain; STAT transcription factor, all-alpha; STAT transcription factor, coiled coil; STAT transcription factor, protein interaction; Transcription factor STAT; p53-like transcription factor, DNA-binding